OptFlux repository model iVS941: Galactose metabolism
Organism: Methanosarcina acetivorans C2A
1 reaction and 1 gene.
The model file names no subsystems; reactions are grouped by the subsystem or pathway that their identifiers have in BiGG, VMH, KEGG or MetaCyc, so a group may be only a fragment of its pathway.

reaction | equation | compartment | EC | gene rule | PMID
GALT: galactose 1 phosphate uridylyltransferase | alpha D Galactose 1 phosphate + H + UTP <=> Diphosphate + UDPgalactose | cytosol | 2.7.7.10, 2.7.7.64 | MA_RS19180 | -